Clofibrate
Bos taurus, Comparative Toxicogenomics Database, MeSH D002994

Clofibrate results in increased expression of mRNA:
- ACADVL, ACOX1, CPT1A (PMID 20494149)

Clofibrate affects the localization of protein:
- PCTP (PMID 11855861)

Interactions in context:
- ALB protein results in decreased susceptibility to Clofibrate (PMID 1120140)
